Pathway figure: Inhibition of APE1/Ref-1 for Neovascular Eye Diseases: From Biology to Therapy
Paper: Inhibition of APE1/Ref-1 for Neovascular Eye Diseases: From Biology to Therapy. Gabriella D. Hartman, et al. Int J Mol Sci. 2021 Oct;22(19):10279. PMC8508814, F1
Automatic matches of the figure's words to Homo sapiens gene names (unchecked): CA9, STAT3, TF
Automatic matches of the figure's words to Mus musculus gene names (unchecked): hs, Stat3, Hif1a

Caption: Role of APE1/Ref-1 in neovascular eye diseases. (A) APE1/Ref-1 redox function, inhibited by APX3330, APX2009 and APX2014, serves to regulate many transcription factors by reducing disulfide bonds of transcription factors to induce expression of various genes that play roles in angiogenesis, inflammation, oxidative stress and other pathways. APE1/Ref-1-regulated transcription factors that are linked to neovascular eye disease include HIF-1α, NF-κB, STAT3, AP-1 and p53. Analog RN7-58 is similar to APX3330, APX2009 and APX2014 in structure, but it does not inhibit redox function. (B) APE1/Ref-1 redox activity and low oxygen levels induce expression of HIF-1α, which can then dimerize with HIF-1β to form HIF-1. HIF-1 can then induce the expression of genes, including VEGF and CA9. (C) NF-κB and STAT3 are transcription factors that can be activated by APE1/Ref-1 redox activity, are involved in inflammation and can induce expression of TNF-α, IL-6 and other inflammatory cytokines. (D) Transcription factor Nrf2, repressed by APE1/Ref-1 in many cell types, regulates cellular defenses against oxidative stress and induces expression of HO-1 and other proteins involved in detoxification and elimination of ROS. ROS can also induce oxidative stress by inducing expression of VEGF, HIF-1α and the JAK/STAT pathway, making these various pathways connected. (E) Increases in angiogenesis, inflammation and oxidative stress in a healthy eye can lead to neovascular eye diseases, such as PDR, ROP and nvAMD. APE1/Ref-1 inhibitors, such as APX3330, APX2009 and APX2014, block the redox ability of APE1/Ref-1 to oxidize transcription factors. Blocking APE1/Ref-1 redox activity in the eye can decrease angiogenesis, inflammation and oxidative stress via de-repressing Nrf2. Therefore, APE1/Ref-1 redox inhibitors interfere with pathways implicated in neovascular eye diseases such as PDR, ROP and nvAMD. Created with BioRender.com. Abbreviations: TF(s), transcription factors; HIF-1α, subunit of hypoxia-inducible factor 1; HIF-1, hypoxia-inducible factor 1; STAT3, signal transducer and activator of transcription 3; NF-κB, nuclear factor κ light-chain-enhancer of activated B cells; TNF-α, tumor necrosis factor alpha; IL-6, interleukin 6; VEGF, vascular endothelial growth factor; Nrf2, nuclear factor erythroid 2-related factor 2; HO-1, heme-oxygenase 1; CA9, carbonic anhydrase 9; JAK/STAT, Janus kinase/signal transducer and activator of transcription; PDR, proliferative diabetic retinopathy; nvAMD, neovascular age-related macular degeneration; ROP, retinopathy of prematurity.
